Pathway: polypeptide chain elongation
Organism: Gluconobacter oxydans (strain 621H) (Gluconobacter suboxydans)

Class: Protein biosynthesis

Member: Elongation factor P, gene efp (GOX0236), UniProt Q5FUC7
  Location: Cytoplasm
  Function: Involved in peptide bond synthesis. Stimulates efficient translation and peptide-bond synthesis on native or reconstituted 70S ribosomes in vitro. Probably functions indirectly by altering the affinity of the ribosome for aminoacyl-tRNA, thus increasing their reactivity as acceptors for peptidyl transferase.
  Evidence for the pathway: by sequence model
